Text mining of the figure suggests these Homo sapiens genes: SET, C4A, CAT

Caption: (A) The reaction pathway of chemoenzymatic synthesis of 2-phenylbenzimidazole. (B) DFT analysis of F1-catalyzed oxidation of chemoprocess.
Paper: Cooperative chemoenzymatic synthesis of N-heterocycles via synergizing bio- with organocatalysis. Zhuotao Tan, et al. Sci Adv. 2022 Sep;8(36):eadd1912. PMC9451157, F5
Pathway figure: Pathway and mechanism analysis of F1-mediated chemoenzymatic synthesis of benzimidazole
